Automatic matches of the figure's words to Homo sapiens gene names (unchecked): AGO2, SPECC1, NECTIN1, NR1I2, ATP6AP2, MAVS, RIGI, HFM1

Caption: The function of SARS‐CoV‐2 Nsp5 protein on RIG‐I‐MAVS signaling pathway. (A) SARS‐CoV‐2 Nsp5 cleaves RIG‐I at the Q10 residue or promotes RIG‐I degradation interference RIG‐I signaling pathway. (B) SARS‐CoV‐2 Nsp5 targets the K136 residue of MAVS to promote protein degradation. MAVS, mitochondrial antiviral signaling; RIG‐I, retinoic acid‐inducible gene I.
Paper: SARS‐CoV‐2 modulation of RIG‐I‐MAVS signaling: Potential mechanisms of impairment on host antiviral immunity and therapeutic approaches. Mingming Wang, et al. 2022 Sep;1(2):e29. PMC9878249, F5
Pathway figure: SARS‐CoV‐2 modulation of RIG‐I‐MAVS signaling: Potential mechanisms of impairment on host antiviral immunity and therapeutic approaches
